Enzyme: 12-hydroxyjasmonoyl-L-amino acid 12-hydroxylase
EC 1.14.14.49
Class: Oxidoreductases > Acting on paired donors, with incorporation or reduction of molecular oxygen > With reduced flavin or flavoprotein as one donor, and incorporation of one atom of oxygen into the other donor
Systematic name: 12-hydroxyjasmonoyl-L-amino acid,[reduced NADPH---hemoprotein reductase]:oxygen oxidoreductase (12-hydroxylating)
Also called: CYP94C1 (gene name)

Reaction:
- a 12-hydroxyjasmonoyl-L-amino acid + 2 [reduced NADPH---hemoprotein reductase] + 2 O2 = a 12-hydroxy-12-oxojasmonoyl-L-amino acid + 2 [oxidized NADPH---hemoprotein reductase] + 3 H2O (overall reaction)
- (1a) a 12-hydroxyjasmonoyl-L-amino acid + [reduced NADPH---hemoprotein reductase] + O2 = a 12-oxojasmonoyl-L-amino acid + [oxidized NADPH---hemoprotein reductase] + 2 H2O
- (1b) a 12-oxojasmonoyl-L-amino acid + [reduced NADPH---hemoprotein reductase] + O2 = a 12-hydroxy-12-oxojasmonoyl-L-amino acid + [oxidized NADPH---hemoprotein reductase] + H2O

Reactions in KEGG:
- 12-Hydroxyjasmonoyl-L-amino acid + 2 [Reduced NADPH---hemoprotein reductase] + 2 Oxygen <=> 12-Hydroxy-12-oxojasmonoyl-L-amino acid + 2 [Oxidized NADPH---hemoprotein reductase] + 3 H2O (R11807)
- 12-Hydroxyjasmonoyl-L-amino acid + [Reduced NADPH---hemoprotein reductase] + Oxygen <=> 12-Oxojasmonoyl-L-amino acid + [Oxidized NADPH---hemoprotein reductase] + 2 H2O (R11808)
- 12-Oxojasmonoyl-L-amino acid + [Reduced NADPH---hemoprotein reductase] + Oxygen <=> 12-Hydroxy-12-oxojasmonoyl-L-amino acid + [Oxidized NADPH---hemoprotein reductase] + H2O (R11809)

Substrates:
- 12-hydroxyjasmonoyl-L-amino acid; [reduced NADPH---hemoprotein reductase]; O2; 12-oxojasmonoyl-L-amino acid

Products:
- 12-hydroxy-12-oxojasmonoyl-L-amino acid; [oxidized NADPH---hemoprotein reductase]; H2O; 12-oxojasmonoyl-L-amino acid

Comment:
- A cytochrome P450 (heme thiolate) enzyme found in plants. The enzyme acts on jasmonoyl-L-amino acid conjugates that have been hydroxylated at the C-12 position of jasmonic acid by EC 1.14.14.48, jasmonoyl-L-amino acid 12-hydroxylase, further oxidizing that position to a carboxylate via an aldehyde intermediate. While the best studied substrate is (+)-7-epi-jasmonoyl-L-isoleucine, the enzyme was shown to be active with jasmonoyl-L-phenylalanine, and is likely to be active with other jasmonoyl-amino acid conjugates.

Orthologs:
- 12-hydroxyjasmonoyl-L-amino acid 12-hydroxylase / fatty acid hydroxylase (CYP94C1, K20624): Arabidopsis CYP94C1

History:
- EC 1.14.14.49 created 2017

References:
- Heitz T et al. Cytochromes P450 CYP94C1 and CYP94B3 catalyze two successive oxidation steps of plant hormone Jasmonoyl-isoleucine for catabolic turnover. J Biol Chem 287:6296-306 (2012) PMID:22215670
- Widemann E et al. Sequential oxidation of Jasmonoyl-Phenylalanine and Jasmonoyl-Isoleucine by multiple cytochrome P450 of the CYP94 family through newly identified aldehyde intermediates. Phytochemistry 117:388-99 (2015) PMID:26164240
- Bruckhoff V et al. Functional Characterization of CYP94-Genes and Identification of a Novel Jasmonate Catabolite in Flowers. PLoS One 11:e0159875 (2016) PMID:27459369
